A KEGG ortholog group

## Pathways
* Viral protein interaction with cytokine and cytokine receptor (map04061)

## Functional classification
* KEGG Orthology (KO) > Brite Hierarchies > Viral protein families > Viral proteins
* Viral proteins > dsDNA viruses > Poxviridae
* Viral network perturbations [br03223.html] > Cytokine-cytokine receptor interaction

The ortholog described above: MOCV1 CC chemokine receptor antagonist
KEGG ortholog K22624
Symbol: vCCL27

## References
* Luttichau HR et al. A highly selective CC chemokine receptor (CCR)8 antagonist encoded by the poxvirus molluscum contagiosum. J Exp Med 191:171-80 (2000) PMID:10620615
